alpha-D-mannosyl-beta-D-mannosyl-diacylchitobiosyldiphosphodolichol (cpd15250) in ModelSEED biochemistry

formula C43H74N2O27P2, charge -2, mass 1112.0

BiGG m1macchitppdol

Formed in:
- GDP-mannose + Man-beta1->4GlcNAc-beta1->4GlcNAc-PP-Dol <=> GDP + alpha-D-mannosyl-beta-D-mannosyl-diacylchitobiosyldiphosphodolichol (rxn09507)
Consumed in:
- GDP-mannose + alpha-D-mannosyl-beta-D-mannosyl-diacylchitobiosyldiphosphodolichol <=> GDP + H+ + (alpha-D-mannosyl)2-beta-D-mannosyl-diacetylchitobiosyldiphosphodolichol (rxn09506)